Calcium-mediated mechanisms of cystic expansion
Calcium-mediated mechanisms of cystic expansion. Shakila Abdul-Majeed, et al. Biochim Biophys Acta. ;1812(10):1281-1290. PMC3043160, F6

Under normal conditions, the carboxy terminal tails of polycystin-1 and polycystin-2 interact, which enables calcium entry into the cell. This further stimulates the release of calcium from the calcium stores inside the cell. In the presence of high, steady state levels of calcium, calcium-stimulated phosphodiesterases are capable of degrading cAMP into AMP, thereby controlling the cAMP levels in the cell. The low levels of cAMP are unable to stimulate MAPK pathway. In polycystic kidneys, however, the resulting abnormality in cysto-proteins causes a lower level of intracellular calcium. Hence, the activity of phosphodiesterases is not stimulated and cAMP level increases, leading to activation of B-Raf of MAPK pathway.
